hydroxycotinine
Homo sapiens, Comparative Toxicogenomics Database, MeSH C001381

Interactions in context:
- CYP2A6 gene polymorphism affects the metabolism of hydroxycotinine (PMID 22569203)
- CYP2A6 protein results in increased chemical synthesis of hydroxycotinine (PMID 12024803, 16141602, 17035386)
- UGT1A9 protein results in increased glucuronidation of hydroxycotinine (PMID 16141602)
- UGT2B7 protein results in increased glucuronidation of hydroxycotinine (PMID 16141602)

Effects on cell and tissue processes:
- hydroxycotinine results in increased cellular metabolic process, in Urinary Bladder, Cell Line, Tumor (PMID 31678612)
